EC 1.5.99.8, proline dehydrogenase (SABIO-RK enzyme)
Other names: L-proline:acceptor oxidoreductase; L-proline dehydrogenase; L-proline:(acceptor) oxidoreductase
Class: Oxidoreductases > Acting on the CH-NH group of donors > With other acceptors

Reactions measured:
- H2O + L-Proline + Acceptor <-> Reduced acceptor + (S)-1-Pyrroline-5-carboxylate
- trans-4-Hydroxy-L-proline + Acceptor <-> Reduced acceptor + L-1-Pyrroline-3-hydroxy-5-carboxylate
- NAD+ + L-erythro-4-Hydroxyglutamate <-> NADH + H+ + H2O + L-4-Hydroxyglutamate semialdehyde